Adipates
Homo sapiens, Comparative Toxicogenomics Database, MeSH D000272

Adipates results in increased activity of protein:
- ESR1 (PMID 16756374)

Interactions in context:
- Adipates inhibits the reaction [SLC22A6 protein results in increased transport of 2-amino-3-(2-amino-2-carboxyethylsulfanyl-mercuricsulfanyl)-propionic acid] (PMID 15200431)
